MGST3 (Homo sapiens): relations recorded in KEGG
These relations were computed from reaction records, so a cited paper may support only one of the underlying steps.

MGST3 catalyses a step that follows the step catalysed by GLO1; HAGH.
MGST3 catalyses a step that precedes the step catalysed by GLO1.